Transport; Inner Membrane in Escherichia coli UTI89
Subsystem of iUTI89_1310, a genome-scale metabolic model of Escherichia coli UTI89. It holds 7 reactions and 1 gene.

1. Cyanate transport via proton symport (periplasm)
   Cyanate [periplasm] + H+ [periplasm] → Cyanate [cytosol] + H+ [cytosol]
   Rhea 29233, 29232; MetaNetX MNXR96962

2. S-methylmethionine permease (periplasm)
   H+ [periplasm] + S-Methyl-L-methionine [periplasm] → H+ [cytosol] + S-Methyl-L-methionine [cytosol]
   MetaNetX MNXR101658

3. 2-O-alpha-mannosyl-D-glycerate transport via PEP:Pyr PTS (periplasm)
   2(alpha-D-Mannosyl)-D-glycerate [periplasm] + Phosphoenolpyruvate [cytosol] → 2(alpha-D-Mannosyl-6-phosphate)-D-glycerate [cytosol] + Pyruvate [cytosol]
   MetaNetX MNXR101394

4. Psicoselysine transport via proton symport (periplasm)
   H+ [periplasm] + Psicoselysine [periplasm] → H+ [cytosol] + Psicoselysine [cytosol]
   MetaNetX MNXR103227

5. Indole transport via proton symport, irreversible (periplasm)
   H+ [cytosol] + Indole [cytosol] → H+ [periplasm] + Indole [periplasm]
   Genes: acrA [UTI89_C0490]
   Rhea 29228, 29227; MetaNetX MNXR100835

6. 3-(3-hydroxyphenyl)propionate transport via proton symport, reversible (periplasm)
   3-(3-hydroxy-phenyl)propionate [periplasm] + H+ [periplasm] ⇌ 3-(3-hydroxy-phenyl)propionate [cytosol] + H+ [cytosol]
   Rhea 28910, 28907; MetaNetX MNXR100696

7. 3-hydroxycinnamic acid transport via proton symport, reversible (periplasm)
   3-hydroxycinnamic acid [periplasm] + H+ [periplasm] ⇌ 3-hydroxycinnamic acid [cytosol] + H+ [cytosol]
   MetaNetX MNXR100570